MNXR193065: reaction in the MetaNetX namespace

Reaction: NADH (MNXM10) + para-isopropylaniline (MNXM159203) + 2 H(+) (MNXM1) + O2 (MNXM735438) = 4-isopropylcatechol (MNXM487113) + NH4(+) (MNXM729302) + NAD(+) (MNXM8)
Mass and charge balanced.
EC numbers: 1.14.12.M4

The same reaction in each source database:
- MetaCyc RXN-21356: 4-(propan-2-yl)aniline + dioxygen + NADH + 2 H+ => 4-isopropylcatechol + ammonium + NAD+
